Reaction: (25R)-5beta-cholestane-3alpha,7alpha,12alpha,26-tetrol (MNXM1104088) = 5beta-Cyprinolsulfate (MNXM1108168)
Not balanced or not checked.
Compounds:
- (25R)-5beta-cholestane-3alpha,7alpha,12alpha,26-tetrol (MNXM1104088; chebi:48939), C27H48O4, charge 0, SMILES C[C@@H](CO)CCC[C@@H](C)[C@H]1CC[C@H]2[C@@H]3[C@H](O)C[C@@H]4C[C@H](O)CC[C@]4(C)[C@H]3C[C@H](O)[C@]12C
- 5beta-Cyprinolsulfate (MNXM1108168; keggC:C05468), C27H48O8S, charge 0, SMILES CC(CCCC(CO)COS(=O)(=O)O)C1CCC2C3C(C[C@H](O)C12C)C1(C)CC[C@@H](O)CC1C[C@H]3O

The same reaction in each source database:
- KEGG: 3alpha,7alpha,12alpha,26-Tetrahydroxy-5beta-cholestane <=> 5beta-Cyprinolsulfate
- ModelSEED: 5beta-Cholestane-3alpha,7alpha,12alpha,26-tetrol = 5beta-Cyprinolsulfate

Names: R04808

Source identifiers: KEGG R04808, ModelSEED rxn03285
MetaNetX MNXR189179
